Relations of Homo sapiens PLA2G2E in KEGG, through Pathway Commons
Pathway Commons derived these pairs by rule from the database's reactions. Any PMIDs belong to those reactions, and may not test the pair.

PLA2G2E catalyses a step that follows the step catalysed by ACAA1; ACOT12; ACOT4; AWAT2; CPT1A; CPT1B; CPT1C; CPT2; DLAT; ELOVL6; GCAT; GNPNAT1; LRAT; PIGG; SOAT1.
PLA2G2E catalyses a step that precedes the step catalysed by AACS; AASDHPPT; ACAA1; ACER3; ALDH3A1; ALDH3A2; AWAT2; CPT1A; CPT1B; CPT1C; CPT2; DLAT; ELOVL6; GCAT; LRAT; SOAT1.